A KEGG reference pathway (all organisms)

## Reactions
* 3-Hydroxyphenylacetate => Homogentisate. Reaction R02517: 3-Hydroxyphenylacetate + Oxygen + NADPH + H+ <=> Homogentisate + NADP+ + H2O [EC 1.14.13.63]. Catalysed by 3-hydroxyphenylacetate 6-hydroxylase (PHACB, CYP504B1, K10438).
* Homogentisate => 4-Maleylacetoacetate. Reaction R02519: Homogentisate + Oxygen <=> 4-Maleylacetoacetate [EC 1.13.11.5]. Catalysed by homogentisate 1,2-dioxygenase (HGD, hmgA, K00451). Genes: human HGD; Arabidopsis HGO.
* Reaction R03181: 4-Maleylacetoacetate <=> 4-Fumarylacetoacetate [EC 5.2.1.2]. Catalysed by maleylacetoacetate isomerase (maiA, GSTZ1, K01800). Genes: human GSTZ1; Arabidopsis GSTZ2, GSTZ1.
* 4-Fumarylacetoacetate => Fumarate + Acetoacetate. Reaction R01364: Acetoacetate + Fumarate <=> 4-Fumarylacetoacetate + H2O [EC 3.7.1.2]. Catalysed by fumarylacetoacetase (FAH, fahA, K01555); fumarylacetoacetate (FAA) hydrolase (faaH, K16171). Genes: human FAH; Arabidopsis AT1G12050.
* Acrylonitrile => Acrylic acid. Reaction R05358: Acrylonitrile + 2 H2O <=> Acrylic acid + Ammonia [EC 3.5.5.7]. Catalysed by aliphatic nitrilase (K01502).
* Acrylic acid => Propenoyl-CoA. Reaction R05509: Acetyl-CoA + Acrylic acid <=> Acetate + Propenoyl-CoA [EC 2.8.3.12]. Catalysed by glutaconate CoA-transferase, subunit A (gctA, K01039); glutaconate CoA-transferase, subunit B (gctB, K01040).
* Propenoyl-CoA => Lactoyl-CoA. Reaction R02963: Lactoyl-CoA <=> Propenoyl-CoA + H2O [EC 4.2.1.54]. Catalysed by lactoyl-CoA dehydratase subunit alpha (lcdA, K20626); lactoyl-CoA dehydratase subunit beta (lcdB, K20627).
* Lactoyl-CoA => (S)-Lactate. Reaction R05508: Lactoyl-CoA + Acetate <=> (S)-Lactate + Acetyl-CoA [EC 2.8.3.1]. Catalysed by propionate CoA-transferase (pct, K01026).
* Acrylonitrile => Acrylamide. Reaction R05379: Acrylamide <=> Acrylonitrile + H2O [EC 4.2.1.84]. Catalysed by nitrile hydratase subunit alpha (nthA, K01721); nitrile hydratase subunit beta (nthB, K20807).
* Acrylamide => Acrylic acid. Reaction R05551: Acrylic acid + Ammonia <=> Acrylamide + H2O [EC 3.5.1.4]. Catalysed by amidase (amiE, K01426). Genes: budding yeast AMD2; Arabidopsis AMI1, AT4G34880.
* Styrene => Styrene-cis-2,3-dihydrodiol. Reaction R05417: Styrene + Oxygen + NADH + H+ <=> Styrene-cis-2,3-dihydrodiol + NAD+ [EC 1.14.12.-].
* Styrene-cis-2,3-dihydrodiol => 3-Vinylcatechol. Reaction R05354: Styrene-cis-2,3-dihydrodiol + NAD+ <=> 3-Vinylcatechol + NADH + H+ [EC 1.3.1.19]. Catalysed by cis-1,2-dihydrobenzene-1,2-diol/chlorobenzene dihydrodiol dehydrogenase (todD, tcbB, K16269).
* 3-Vinylcatechol => 2-Hydroxy-6-oxoocta-2,4,7-trienoate. Reaction R05404: 3-Vinylcatechol + Oxygen <=> 2-Hydroxy-6-oxoocta-2,4,7-trienoate [EC 1.13.11.2]. Catalysed by catechol 2,3-dioxygenase (dmpB, xylE, K00446); catechol 2,3-dioxygenase (catE, K07104).
* 2-Hydroxy-6-oxoocta-2,4,7-trienoate => Acrylic acid + 2-Hydroxy-2,4-pentadienoate. Reaction R05362: 2-Hydroxy-6-oxoocta-2,4,7-trienoate + H2O <=> 2-Hydroxy-2,4-pentadienoate + Acrylic acid [EC 3.7.1.9]. Catalysed by 2-hydroxymuconate-semialdehyde hydrolase (dmpD, xylF, K10216).
* Styrene => (S)-2-Phenyloxirane. Reaction R05488: Styrene + FADH2 + Oxygen <=> (S)-2-Phenyloxirane + FAD + H2O [EC 1.14.14.11]. Catalysed by styrene monooxygenase (styA, K14481); styrene monooxygenase reductase component (styB, K14482).
* Reaction R10697: (S)-2-Phenyloxirane <=> Phenylacetaldehyde [EC 5.3.99.7]. Catalysed by styrene-oxide isomerase (styC, K18312).
* Phenylacetaldehyde => Phenylacetic acid. Reaction R02536: Phenylacetaldehyde + NAD+ + H2O <=> Phenylacetic acid + NADH + H+ [EC 1.2.1.39, 1.2.1.5]. Catalysed by phenylacetaldehyde dehydrogenase (feaB, tynC, K00146). Genes: E. coli feaB.
* Phenylacetic acid => 2-Hydroxyphenylacetate. Reaction R05487: Phenylacetic acid + [Reduced NADPH---hemoprotein reductase] + Oxygen <=> 2-Hydroxyphenylacetate + [Oxidized NADPH---hemoprotein reductase] + H2O [EC 1.14.14.54]. Catalysed by phenylacetate 2-hydroxylase (PHAA, PHACA, K10437).
* 2-Hydroxyphenylacetate => Homogentisate. Reaction R05450: 2-Hydroxyphenylacetate + Oxygen + NADH + H+ <=> Homogentisate + NAD+ + H2O [EC 1.14.13.-].
* (Z)-Phenylacetaldehyde oxime => Phenylacetonitrile. Reaction R07638: (Z)-Phenylacetaldehyde oxime <=> Phenylacetonitrile + H2O [EC 1.14.14.44, 4.8.1.4]. Catalysed by phenylacetaldoxime dehydratase (oxdB, K10566).
* Phenylacetonitrile => 2-Phenylacetamide. Reaction R07854: Phenylacetonitrile + H2O <=> 2-Phenylacetamide [EC 4.2.1.84]. Catalysed by nitrile hydratase subunit alpha (nthA, K01721); nitrile hydratase subunit beta (nthB, K20807).
* 2-Phenylacetamide => Phenylacetic acid. Reaction R02540: 2-Phenylacetamide + H2O <=> Phenylacetic acid + Ammonia [EC 3.5.1.4]. Catalysed by amidase (amiE, K01426). Genes: budding yeast AMD2; Arabidopsis AMI1, AT4G34880.
* Phenylacetonitrile => Phenylacetic acid. Reaction R07855: Phenylacetonitrile + 2 H2O <=> Phenylacetic acid + Ammonia [EC 3.5.5.1]. Catalysed by nitrilase (K01501). Genes: budding yeast NIT1; Arabidopsis NIT2, NIT1, NIT3.

This pathway is Styrene degradation.
KEGG reference pathway map00643
Class: Metabolism > Xenobiotics biodegradation and metabolism

## Related pathways
* Citrate cycle (TCA cycle) (map00020)
* Phenylalanine metabolism (map00360)
* Benzoate degradation (map00362)
* Pyruvate metabolism (map00620)
* Propanoate metabolism (map00640)
* Ethylbenzene degradation (map00642)

## Cross-references
* UMBBD: sty acr pao
* GO: 0042207

## References
* Rodriguez-Saiz M et al. Reduced function of a phenylacetate-oxidizing cytochrome p450 caused strong genetic improvement in early phylogeny of penicillin-producing strains. J Bacteriol 183:5465-71 (2001) doi:10.1128/JB.183.19.5465-5471.2001
* Ferrer-Sevillano F and Fernandez-Canon JM. Novel phacB-encoded cytochrome P450 monooxygenase from Aspergillus nidulans with 3-hydroxyphenylacetate 6-hydroxylase and 3,4-dihydroxyphenylacetate 6-hydroxylase activities. Eukaryot Cell 6:514-20 (2007) doi:10.1128/EC.00226-06
* PubMed ids linked to this entry: 11544206, 17189487
